Biosynthetic pathway of gramicidin S
Mechanistic Probes for the Epimerization Domain of Nonribosomal Peptide Synthetases. Woojoo E. Kim, et al. Chembiochem. 2019 Jan 18;20(2):147-152. PMC6632073, F1
